MNXR205325: reaction in the MetaNetX namespace

Reaction: 5beta-cholestane-3alpha,7alpha,12alpha,27,27-pentaol (MNXM1560357) = (25R)-3alpha,7alpha,12alpha-trihydroxy-5beta-cholestan-26-al (MNXM730282) + H2O (WATER)
Mass and charge balanced.
Compounds:
- 5beta-cholestane-3alpha,7alpha,12alpha,27,27-pentaol (MNXM1560357; vmhM:CE4874), C27H48O5, charge 0, SMILES CC(CCC[C@H](C)[C@@H]1CC[C@@H]2C3[C@@H](C[C@@H](O)C21C)C1(C)CC[C@H](O)C[C@@H]1C[C@@H]3O)C(O)O
- (25R)-3alpha,7alpha,12alpha-trihydroxy-5beta-cholestan-26-al (MNXM730282; chebi:48940), C27H46O4, charge 0, SMILES C[C@H](CCC[C@@H](C)C=O)[C@H]1CC[C@H]2[C@@H]3[C@H](O)C[C@@H]4C[C@H](O)CC[C@]4(C)[C@H]3C[C@H](O)[C@]12C
- H2O (WATER; mnx:WATER), H2O, charge 0, SMILES [H]O[H]

The same reaction in each source database:
- VMH HMR_1807: Water + 3alpha,7alpha,12alpha-trihydroxy-5beta-cholestan-27-al => 5beta-cholestane-3alpha,7alpha,12alpha,27,27-pentaol
- VMH RE3252C: 5beta-cholestane-3alpha,7alpha,12alpha,27,27-pentaol => Water + 3alpha,7alpha,12alpha-trihydroxy-5beta-cholestan-27-al
